# The Microcin E492/C24 (Microcin E492) Family (TC 1.C.58)

Transporter Classification Database family. Class 1: Channels/Pores; subclass 1.C: Pore-Forming Toxins (Proteins and Peptides).

Two microcins (C24, 90 aas and E492, 103 aas) of E. coli and K. pneumoniae, respectively, comprise the well characterized members of the MCC24 family although there are many homologs in the γ-proteobacteria. Microcin E492 forms ion channels in lipid bilayers (Lagos et al., 1993), and the gene sequence has been established (Lagos et al., 1999). Its bacterocidal and anti-tumor actions involve the loss of the transmembrane potential due to pore formation (Lagos et al. 2009). The pores are cation-selective with the permeability order: NH4 > K =Rb =Cs > Na =Li > Tris . It is active against enterobacteria.

Microcin E492 is a channel-forming bacteriocin that is found in two forms: post-translationally modified by the covalent linkage of salmochelin-like molecules to serine 84, and in an unmodified form (Mercado et al., 2008). The production of modified microcin E492 requires the synthesis of enterochelin, which is subsequently glycosylated by MceC and converted into salmochelin. Mutants in mceC produced inactive microcin E492, and this phenotype was reversed either by complementation with iroB from Salmonella enterica or by the addition of exogenous salmochelin. Cyclic salmochelin uptake by E. coli occurred mainly through the outer membrane catecholate siderophore receptor, Fiu. The production of inactive microcin E492 by mutants in entB and entC was reverted by the addition of the end product of the respective mutated pathway (2,3-dihydroxybenzoic acid, enterochelin/salmochelin), while mutants in entF did not produce active microcin E492 in the presence of enterochelin or salmochelin. The EntF adenylation domain was the only domain required for this microcin E492 maturation step. Inactivation of the enzymatic activity of this domain by site-directed mutagenesis did not prevent the synthesis of active microcin E492 in the presence of salmochelin, indicating that the adenylation activity is not essential for the function of EntF at this stage of microcin E492 maturation (Mercado et al., 2008).

Microcin E492 (MccE492) is active against various species of Enterobacteriaceae. Interaction of MccE492 with target cells leads to the depolarization and permeabilization of their inner membranes, and it forms cation-selective channels in lipid bilayers. However, several MccE492-specific proteins are required for the maturation and secretion of active MccE492. Surprisingly, the production of only MceA, the polypeptide backbone of MccE492, is toxic by itself. It is called ''endogenous MceA'' bactericidal activity to differentiate it from the action of extracellularly secreted MccE492. The toxicity of endogenous MceA is enhanced by efficient targeting to the inner membrane. However, a periplasmic intermediate state is not required for MceA toxicity. Indeed, endogenous MceA remains fully active when it is fused to thioredoxin-1, a fast-folding protein that promotes retention of the C-terminus of MceA in the cytoplasm (Bieler et al., 2006). The C-terminal domain of MccE492 is required only for delivery from the extracellular environment to the periplasm, and it is not required for inner membrane damage. A common component is absolutely essential for the bactericidal activity of both endogenous MceA and extracellular MccE492. Indeed, toxicity is strictly dependent on the presence of ManYZ, the inner membrane protein complex involved in mannose uptake (TC# 4.A.6.1.1). Based on these findings, Bieler et al. (2006) proposed a new model for cell entry, inner membrane insertion, and toxic activity of MccE492.

The generalized transport reaction catalyzed by microcin E492 is:

Cation (in) Cation (out).